COL6A6
Organism: Homo sapiens
Identifier: A6NMZ7
Protein name: Collagen alpha-6(VI) chain

Regulation collected from pathway and interaction resources:
- AR (Androgen receptor) regulates transcription of COL6A6 [HTRIdb; PMID 20610535]

Intercellular roles and location: ecm, ligand, secreted, transmembrane